MNXR204652: reaction in the MetaNetX namespace

Reaction: dextrorphan O-glucosiduronic acid (MNXM737244) [side 1] = dextrorphan O-glucosiduronic acid (MNXM737244) [side 2]
Mass and charge balanced. Transport between compartments.
Compounds:
- dextrorphan O-glucosiduronic acid (MNXM737244; chebi:32645), C23H31NO7, charge 0, SMILES CN1CC[C@@]23CCCC[C@@H]2[C@@H]1CC1=CC=C(OC2O[C@H](C(=O)O)[C@@H](O)[C@H](O)[C@H]2O)C=C13

The same reaction in each source database:
- VMH DXO_GLCt: Dextrorphan O-Glucuronide [extracellular] => Dextrorphan O-Glucuronide [cytosol]
- VMH DXO_GLCtex: Dextrorphan O-Glucuronide [extracellular] => Dextrorphan O-Glucuronide [periplasm]
